protein toll
KEGG ortholog K18809
Symbol: TL

Pathways
Toll and Imd signaling pathway (map04624)

Genes in model organisms
Drosophila melanogaster (fruit fly): 2L:<9084107..>9089440 Toll-4, Tl, Tollo, Tehao, Toll-6, Toll-7, 18w
Caenorhabditis elegans (nematode): tol-1

References
Hashimoto C et al. The Toll gene of Drosophila, required for dorsal-ventral embryonic polarity, appears to encode a transmembrane protein. Cell 52:269-79 (1988) PMID:2449285
